Pathway figure: Central Nervous System (CNS) is connected with the gut thought Autonomic Nervous System (ANS), that is divided into: Sympathetic (SNS), Parasympathetic (PNS), and Enteric (ENS) Nervous Systems
Paper: Human Gut-Microbiota Interaction in Neurodegenerative Disorders and Current Engineered Tools for Its Modeling. Florencia Andrea Ceppa, et al. Front Cell Infect Microbiol. 2020;10:297. PMC7358350, F1

Caption: The Central Nervous System (CNS) is connected with the gut thought Autonomic Nervous System (ANS), that is divided into: Sympathetic (SNS), Parasympathetic (PNS), and Enteric (ENS) Nervous Systems. The SNS exerts mainly an inhibitory effect on GI tract and regulates GI blood flow. The PNS exerts both excitatory and inhibitory control over gastric and intestinal tone and motility. The main component of PNS is the Vagal Nerve that affects the peristalsis and the sphincter muscles of gut, and by afferent spinal and vagal sensory neurons. It sends feedbacks from the GI tract to the brain stem, which in turn engages the hypothalamus and limbic system for data processing. Finally, the ENS, located in the walls of the GI tract and described as a “second brain” (an extensive system composed of about 500 million neurons, exceeding those at the level of the spinal cord), communicates with the CNS via SNS and PNS. The ENS displays sophisticated coordination and exhibits plasticity and learning in response to changing dietary habits. In the intestine up to 80,000 vagal afferent nerve terminations are present, which send and receive signals, to and from the brain in a rate of 9:1. The Hypothalamic-Pituitary-Adrenal (HPA) axis coordinates adaptive responses to stress and activate memory and emotional centers in the limbic system of the brain and is also able to influence the composition of the gut microbiota and increase GI permeability. In the case of pathogen invasion, tissue damage, or homeostatic dysregulation, signals are processed by the CNS and sent to sympathetic and efferent vagal nerves, that release catecholamine and acetylcholine, respectively, under control of immune cells. The HPA axis through release of corticosteroids, with anti-inflammatory and immunosuppressive effects, regulates brain–immune pathway. The Gut-Associated Lymphoid Tissue (GALT) comprises 70% of the body's immune system; chronic stress has been shown to alter intestinal permeability (i.e., leaky gut syndrome), which is associated with a low-grade inflammation that can be functionally linked to several neurological disorders. On the other hand, also gut microbiota contributes to connect the gut to the brain compartment. Bacterial products can stimulate enteroendocrine cells (EEC) to produce several neuropeptides that can enter the bloodstream and/or directly influence the ENS, activate immune cells that release cytokines or activate the vagal nerve. This can affect the physiology of the brain, including neurotransmission and neurogenesis, but may also be involved in neuroinflammation.
